Merged network based on eight upstream regulators, of which E2f, ERBB2, IL6, HGF, and RABL6 were in a predicted activation state (z-score > 2) and let-7, TP53, and CDKN2A were in a predicted inhibition state (z-score < - 2)
Comprehensive molecular biomarker identification in breast cancer brain metastases. Hans-Juergen Schulten, et al. J Transl Med. 2017;15:269. PMC5747948, F7

A merged network based on eight upstream regulators, of which E2f, ERBB2, IL6, HGF, and RABL6 were in a predicted activation state (z-score > 2) and let-7, TP53, and CDKN2A were in a predicted inhibition state (z-score < - 2). P-value of overlap for all upstream regulators is < 0.0029. The network is based on the list of 370 differentially expressed probe sets and displays the expression values derived from the comparison group BCBM vs. prBT (Additional file ). Upregulated molecules include ANGPTL4, ANLN, BCL3, BLM, BNIP3, BRIP1, BUB1, C5orf22, CA9, CCNE2, CCNG1, CDC25A, CDC45, CDCP1, CEBPB, CKS2, DKC1, DTYMK, E2F1, FGG, KIF15, KIF24, LBP, LRP8, MYCN, NUSAP1, ORC1, PCLAF, PFKP, RAD51, RDH10, RFC4, S100A7, S100A9, TTK, VDR, WASF3, and WDR76. Downregulated molecules include CYBB, DRAM1, DUSP1, FZD7, GJA1, JAK2, KITLG, LY86, NR3C1, PLAZG16, PLK2, POLR3GL, PPF1BP1, RARRES2, SSPN, TRIM22, and ZNF655. Asterisk marks molecule with more than one probe set. The pathway was overlaid with the Molecule Activity Predictor to precalculate further molecular effects, as outlined in the prediction legend

Possible Homo sapiens genes, matched automatically to the figure's text: ANLN, KIF24, SSPN, C5orf22, DUSP1, DRAM1, PLK2, NUSAP1, RAD51, CCNG1, RABL6, VDR, RARRES2, TTK, WDR76, CCNE2, BNIP3, KITLG, PCLAF, CDC25A, KIF15, CEBPB, JAK2, MYCN, E2F1, S100A7, RFC4, ORC1, LRP8, DTYMK, ERBB2, CDKN2A, ANGPTL4, NR3C1, WASF3, ZNF655, H1-0, BLM, LY86, GJA1, CDCP1, CKS2, BRIP1, POLR3GL, PPFIBP1
